A KEGG ortholog group

## Pathways
Viral genome structure (map03230)
Virion - Coronavirus (map03262)
Coronavirus disease - COVID-19 (map05171)

## Networks
SARS coronavirus 2 (SARS-CoV-2) (nt06171)
TLR signaling (nt06517)
SARS-CoV-2 nsp1/6/13, ORF3a/6/7b and M to IFN signaling pathway (N01321)

## Functional classification
KEGG Orthology (KO) > Brite Hierarchies > Viral protein families > Viral proteins
Viral proteins > +ssRNA viruses > Coronavirus

Name of this ortholog: SARS coronavirus accessory protein 3a
KEGG ortholog K24579
Symbol: 3a

## References
Wu F et al. A new coronavirus associated with human respiratory disease in China. Nature 579:265-269 (2020) PMID:32015508
